# Stele, root

Organism: Arabidopsis thaliana
Source: GreenCells
Tissue: root

Markers from single-cell data (lncRNA) (47):
- STRG.18713
- EL0097
- STRG.11353
- ATHA_LNC000143
- AT1G29785 (ncRNA)
- STRG.14766
- ATHA_LNC000287
- AT3G06355 (ncRNA)
- STRG.2890
- STRG.7041
- STRG.5095
- AT1G05163 (ncRNA)
- AT2G13665 (ncRNA)
- AT3G06325 (ncRNA)
- EL0191
- AT1G07128 (ncRNA)
- ATHA_LNC000568
- STRG.20123
- ATHA_LNC000226
- STRG.21711
- STRG.17604
- STRG.14647
- ATHA_LNC000468
- ATHA_LNC000545
- AT2G04435 (ncRNA)
- AT2G05914 (ncRNA)
- STRG.5933
- STRG.10384
- STRG.13682
- ATHA_LNC000592
- STRG.3677
- AT1G04047 (ncRNA)
- ATHA_LNC000513
- STRG.10968
- ATHA_LNC000532
- ATHA_LNC000566
- ATHA_LNC000596
- STRG.3995
- AT5G65575 (ncRNA)
- ATHA_LNC000173
- STRG.6642
- AT2G26355 (ncRNA)
- AT1G04753 (ncRNA)
- AT5G09125 (ncRNA)
- EL0105
- ATHA_LNC000148
- STRG.22389
